Pathway figure: Angiotensin-II-induced Muscle Wasting is Mediated by 25-Hydroxycholesterol via GSK3B Signaling Pathway
Paper: Angiotensin-II-induced Muscle Wasting is Mediated by 25-Hydroxycholesterol via GSK3β Signaling Pathway. Congcong Shen, et al. EBioMedicine. 2017 Feb;16:238-250. PMC5474518, F75
Automatic matches of the figure's words to Homo sapiens gene names (unchecked): CH25H, GSK3B, BAD
